EC 1.14.12.11: toluene dioxygenase (BRENDA) (part 1 of 3)
Reaction: Toluene + NADH + H+ + O2 = (1S,2R)-3-Methylcyclohexa-3,5-diene-1,2-diol + NAD+
Class: Oxidoreductases > Acting on paired donors, with incorporation or reduction of molecular oxygen > With NADH or NADPH as one donor, and incorporation of two atoms of oxygen into the other donor
Synonyms: ISPTOD, ISPTOL, More, oxygenase, toluene 2,3-di-, oxygenaseTOL, TDO, Tod, todC1C2BA, toluene 2,3-dioxygenase
KEGG pathways: Benzoate degradation; Chloroalkane and chloroalkene degradation; Chlorocyclohexane and chlorobenzene degradation; Microbial metabolism in diverse environments
MetaCyc pathways: benzene degradation I (aerobic); toluene degradation to 2-hydroxypentadienoate (via toluene-cis-diol)
BRENDA pathways: aerobic toluene degradation

Protein in Pseudomonas putida: studied in [Subramanian 1981, Subramanian 1979, Wackett 1988, Yeh 1977, Subramanian 1985, Lange 1997, Jiang 1996, Bui 2001, Sakamoto 2001, Bagneris 2005, Xu 2003, Ni 2005, Kim 2003, Boyd 2003a, Boyd 2003b, Lee 2005, Boyd 2006, Boyd 2007a, Ramos-Gonzalez 2003, Morono 2004, Shingleton 2001, Woo 2000, Zhang 2000, Boyd 2007b, Ouyang 2007]; studied in [Friemann 2009, Kwit 2008, Busch 2010, Boyd 2011, Clingenpeel 2012, Nitisakulkan 2013, Vila 2017, Vila 2016a, Nitisakulkan 2014, Hoering 2016, Boyd 2015, Froese 2014]; F1 [Zylstra 1989a, Zylstra 1988, Wackett 1990, Jiang 1999, Lynch 1996, Leahy 1997, Lin 2012]; NCIB11767 [Stephens 1989]; recombinant enzyme expressed in Escherichia coli JM109(pDTG601) under control of the tac promoter; F1 [Zylstra 1989b]; enzyme from recombinant Escherichia coli [Lee 1995, Li 1992]; F39D [Resnick 1994]; enzyme from recombinant Escherichia coli; UV4 [Boyd 1998]; UV4 [Bowers 1999]; strain F1 with a tod-lux fusion (also known as strain TOD102) [Lovanh 2004]; strains 39/D and UV4 [Boyd 2009]; four enzyme components todC1, C2, B, and A enocded by genes todC1C2BA [Hamada 2009]; genes todS and todT, the expression of the catabolic todXFC1C2BADEGIH operon takes place from a single promoter termed PtodX, located upstream from the todX gene. Its activation is mediated by the TodS/TodT TCS in response to toluene and other aromatic hydrocarbons. The todST genes, located downstream from todH, form an independent operon that is expressed constitutively [Lacal 2008]; bnzA (A5W4F2) [Vila 2016b]; bnzA (A5W4F2), bnzB (A5W4F1) (A5W4F2: toluene 2,3-dioxygenase subunit alpha, A5W4F1: toluene 2,3-dioxygenase subunit beta) [Wissner 2021]
Reaction and mechanism in Pseudomonas putida: toluene + NADH + H+ + O2 = (1S,2R)-3-methylcyclohexa-3,5-diene-1,2-diol + NAD+ (reaction mechanism, structure-function reklationship of the enzyme organized in a multicomponent Rieske non-heme iron toluene 2,3-dioxygenase enzyme system, overview) [Friemann 2009]; toluene + NADH + H+ + O2 = (1S,2R)-3-methylcyclohexa-3,5-diene-1,2-diol + NAD+ (formation of a stable charge transfer complex between the reduced reductase and NAD+ at the end of the reductive half-reaction, which is substantially less reactive toward dioxygen than the reduced reductase in the absence of NAD+. The nicotinamide ring and the protein matrix shield the reactive C4a position of the isoalloxazine ring and force the tricycle into an atypical planar conformation, both factors disfavoring the reaction of the reduced flavin with dioxygen. A rapid electron transfer from the charge transfer complex to electron acceptors further reduces the risk of unwanted side reactions, there is a short distance between the electron-donating and -accepting cofactors. Attraction between the two proteins is likely mediated by opposite charges at one large patch of the complex interface) [Lin 2012]
Natural substrates and products in Pseudomonas putida: toluene + NADH + O2 -> (1S,2R)-3-methylcyclohexa-3,5-diene-1,2-diol + NAD+ (initial enzyme of toluene catabolism) [Stephens 1989, Lee 1995]; toluene + NADH + O2 -> (1S,2R)-3-methylcyclohexa-3,5-diene-1,2-diol + NAD+ (enzyme is involved in meta pathway for catechol degradation) [Zylstra 1988]; toluene + NADH + O2 -> (1S,2R)-3-methylcyclohexa-3,5-diene-1,2-diol + NAD+ [Bagneris 2005, Ni 2005, Kim 2003, Boyd 2003a, Boyd 2003b]; benzene + NADH + O2 -> benzene dihydrodiol + NAD+ (involved in the conversion of aromatic compounds to their corresponding catechols) [Xu 2003]; ethylbenzene + NADH + O2 -> ? (involved in the conversion of aromatic compounds to their corresponding catechols) [Xu 2003]; toluene + NADH + O2 -> (1S,2R)-3-methylcyclohexa-3,5-diene-1,2-diol + NAD+ (involved in the conversion of aromatic compounds to their corresponding catechols) [Xu 2003]; xylene + NADH + O2 -> ? (involved in the conversion of aromatic compounds to their corresponding catechols) [Xu 2003]; the enzyme is organized in a multicomponent Rieske non-heme iron toluene 2,3-dioxygenase enzyme system. The TDO system is composed of a reductase, TDO-R, a Rieske [2Fe2S] ferredoxin, TDO-F, and a terminal dioxygenase, TDO-O, overview. TDO-F shuttles electrons from NADH via a flavin in TDO-R to TDO-O, which catalyzes the enantioselective addition of dioxygen to the aromatic nucleus to form cis-(1R,2S)-dihydroxy-3-methylcyclohexa-3,5-diene [Friemann 2009]; 2-cresol + NADH + H+ + O2 -> ? (activity in strain UV4) [Boyd 2009]; 3-cresol + NADH + H+ + O2 -> ? (activity in strain UV4formation of the corresponding cis-diol and catechol) [Boyd 2009]; 4-xylene + NADH + H+ + O2 -> 4-xylenol + NAD+ + H2O (activity in strain 39/D) [Boyd 2009]; TodS exhibits basal autophosphorylation activity that increases in the presence of toluene and is translated as an increase in the rate of transphosphorylation of TodT [Lacal 2008]; toluene + NADH + H+ + O2 -> (1S,2R)-3-methylcyclohexa-3,5-diene-1,2-diol + NAD+ [Nitisakulkan 2014, Vila 2016b, Hoering 2016, Boyd 2015, Froese 2014]
Substrates and products in Pseudomonas putida: the NADH-ferredoxinTOL reductase component catalyzes the NADH-dependent reduction of 2,6-dichloroindophenol, nitroblue tetrazolium and ferricyanide. NADPH is inactive [Subramanian 1981]; toluene + NADH + O2 -> (1S,2R)-3-methylcyclohexa-3,5-diene-1,2-diol + NAD+ [Subramanian 1981, Subramanian 1979, Wackett 1988, Yeh 1977, Zylstra 1989a, Stephens 1989, Zylstra 1989b, Subramanian 1985, Zylstra 1988, Wackett 1990, Lange 1997, Jiang 1999, Lynch 1996, Jiang 1996, Leahy 1997, Lee 1995, Li 1992, Resnick 1994, Bui 2001, Boyd 1998, Bowers 1999, Xu 2003, Lee 2005, Ramos-Gonzalez 2003, Morono 2004]; toluene + NADH + O2 -> (1S,2R)-3-methylcyclohexa-3,5-diene-1,2-diol + NAD+ [Shingleton 2001, Lovanh 2004]; indane + NADH + O2 -> (-)-(1R)-indanol + NAD+ (monooxygenase reaction of toluene dioxygenase; product: 84% enantiomeric excess of (-)-(1R)-indanol, 70% of the oxygen in 1-indanol is derived from water) [Wackett 1988]; indene + O2 + NADH -> (-)-cis-(1S,2R)-dihydroxyindan + (+)-(1S)-indenol + ? (monooxygenase reaction of toluene dioxygenase; product: in addition the enzyme catalyzes the dioxygen addition of the nonaromatic double bond of indene to form cis-1,2-indanediol. The oxygen atom in 1-indenol and cis,1,2-indanediol is derived from molecular oxygen) [Wackett 1988]; trichloroethylene + O2 + NADH -> ? [Zylstra 1989b]; (cis)-2-chloro-2-butene + NADH + O2 -> 2-chloro-2-butene-1-ol + NAD+ (12% of the activity with toluene) [Lange 1997]; (trans)-2-chloro-2-butene + NADH + O2 -> ? (4% of the activity with toluene) [Lange 1997]; 1,1-dichloro-1-propene + NADH + O2 -> ? (18% of the activity with toluene) [Lange 1997]; 1,1-dichloro-1-propene + NADH + O2 -> 3,3-dichloro-2-propene-1-ol + NAD+ (6% of the activity with toluene) [Lange 1997]; 1-chloro-2-methyl-1-propene + NADH + O2 -> 2-chloro-2-butene-1-ol + NAD+ (13% of the activity with toluene) [Lange 1997]; 2,3-dichloro-1-propene + NADH + O2 -> 2,3-dichloro-2-propene-1-ol + NAD+ (19% of the activity with toluene) [Lange 1997]; 2-hexene + NADH + O2 -> hexane-2,3-diol + NAD+ [Lange 1997]; 3,4-dichloro-1-butene + NADH + O2 -> 3,4-dichlorobutane-1,2-diol + NAD+ (23% of the activity with toluene) [Lange 1997]; cis-1,2-dichloroethene + NADH + O2 -> ? (12% of the activity with toluene) [Lange 1997]; cis-1,4-dichloro-2-butene + NADH + O2 -> 1,4-dichlorobutane-2,3-diol (18% of the activity with toluene) [Lange 1997]; cis-1-bromo-1-propene + NADH + O2 -> ? (11% of the activity with toluene) [Lange 1997]
Substrates and products in Pseudomonas putida: cis-1-chloro-1-propene + NADH + O2 -> ? (5% of the activity with toluene) [Lange 1997]; cis-2-heptene + NADH + O2 -> heptane-2,3-diol + NAD+ [Lange 1997]; cis-2-octene + NADH + O2 -> octane-2,3-diol + NAD+ [Lange 1997]; cis-2-pentene + NADH + O2 -> pentane-2,3-diol + NAD+ (16% of the activity with toluene) [Lange 1997]; cis-dibromoethene + NADH + O2 -> 1,2-dibromoethane-1,2-diol + NAD+ (13% of the activity with toluene) [Lange 1997]; enzyme catalyzes monooxygenation and dioxygenation of aliphatic olefins [Lange 1997]; trans-1,4-dichloro-2-butene + NADH + O2 -> 1,4-dichloro-2-butanone + NAD+ (18% of the activity with toluene) [Lange 1997]; trans-1-bromo-1-propene + NADH + O2 -> ? (3% of the activity with toluene) [Lange 1997]; trans-1-chloro-1-propene + NADH + O2 -> ? (4% of the activity with toluene) [Lange 1997]; trans-dibromoethene + NADH + O2 -> ? (5% of the activity with toluene) [Lange 1997]; trichloroethylene + O2 + NADH -> ? (25% of the activity with toluene) [Lange 1997]; the purified alpha-subunit of oxygenase component is reduced by NADH and catalytic amounts of reductaseTOL and ferredoxinTOL. Reduced alpha-subunit can not oxidize toluene and catalysis is strictly dependent on the presence of beta-subunit [Jiang 1999]; ethyl phenyl sulfide + NADH + O2 -> (R)-ethyl phenyl sulfoxide (product: more than 98% R-enantiomer) [Lee 1995]; methyl p-nitrophenyl sulfide + O2 -> methyl p-nitrophenyl sulfoxide (product: 86% S-enantiomer) [Lee 1995]; methyl p-tolyl sulfide + O2 -> cis-1,2-dihydroxy-3-methyl-6-methylthiocyclohexa-3,5-diene [Lee 1995]; methyl phenyl sulfide + NADH + O2 -> (R)-methyl phenyl sulfoxide + ? (product: more than 98% R-enantiomer) [Lee 1995, Boyd 1998]; the oxygen atom in methyl phenyl sulfoxide is derived exclusively from dioxygen [Lee 1995]; p-methoxyphenyl methyl sulfide + O2 -> p-methoxyphenyl methyl sulfoxide (product: 32% S-enantiomer) [Lee 1995]; trichloroethylene + O2 + NADPH -> formate + glyoxylate + NADP+ (product: formate accounts for 47% of the trichloroethylene oxidized, glyoxylate accounts for 17% of the trichloroethylene oxidized. Both carbon atoms give rise to formic acid) [Li 1992]; 2-indanone + NADH + O2 -> (S)-2-hydroxy-1-indanone + NAD+ (no reaction with 1-indanone; product: 95% S-enantiomer, product is formed by incorporation of a single atom of molecular oxygen rather than by dioxygenation of enol tautomers of the ketone substrate) [Resnick 1994]; no reaction with 1-indanone [Resnick 1994]
Substrates and products in Pseudomonas putida: (+/-)-trans-2-phenyl-1-cyclohexanol + NADH + O2 -> 3-(2-hydroxycyclohexanyl)-3,5-cyclohexadiene-1,2-diol + ? [Bui 2001]; (1R,2S)-(-)-trans-2-phenyl-1-cyclohexanol + NADH + O2 -> 3-(2-hydroxycyclohexanyl)-3,5-cyclohexadiene-1,2-diol + ? [Bui 2001]; (R)-1-phenyl-1-ethanol + NADH + O2 -> 3-[1(R)-hydroxyethyl]cyclohexa-3,5-diene-1(S),2(R)-diol + ? [Bui 2001]; (R)-2-phenylcyclohexanone + NADH + O2 -> (4S,4aR,9aR)-4,6,7,8,9,9a-hexahydro-4aH-dibenzofuran-4,5a-diol + ? [Bui 2001]; (S)-1-phenyl-1-ethanol + O2 + NADH + O2 -> 3-[1(S)-hydroxyethyl]cyclohexa-3,5-diene-1(S),2(R)-diol + ? [Bui 2001]; (S)-2-phenylcyclohexanone + NADH + O2 -> (1S,5'S,6'R)-5',6'-dihydroxybicyclohexyl-1',3'-diene-2-one + ? [Bui 2001]; 1-phenylcyclohexene + NADH + O2 -> (1S,2R)-3-(1-cyclohexenyl)-3,5-cyclohexadiene-1,2-diol + ? [Bui 2001]; 3-phenylcyclohexene + NADH + O2 -> (1S,2R)-3-(cyclohexenyl)-3,5-cyclohexadiene-1,2-diol + ? [Bui 2001]; diphenylmethane + NADH + O2 -> (1S,2R)-3-benzylcyclohexa-3,5-diene-1,2-diol + ? [Bui 2001]; screening of substituted arenes containing remote chiral centers as substrates, enantiomers are indiscriminately processed to diastereomeric pairs [Bui 2001]; phenylcyclohexane + NADH + O2 -> (1S,2R)-3-(1-cyclohexyl)-3,5-cyclohexadiene-1,2-diol + ? [Bui 2001]; butyl phenyl sulfide + NADH + O2 -> (R)-butyl phenyl sulfoxide + ? (product: more than 98% R-enantiomer) [Boyd 1998]; ethenyl phenyl sulfide + NADH + O2 -> (R)-ethenyl phenyl sulfoxide + ? (product: more than 98% R-enantiomer) [Boyd 1998]; isopropyl phenyl sulfide + NADH + O2 -> (R)-isopropyl phenyl sulfoxide + ? (product: more than 98% R-enantiomer) [Boyd 1998]; methoxymethyl phenyl sulfide + NADH + O2 -> (R)-methoxymethyl phenyl sulfoxide + ? (product: more than 98% R-enantiomer) [Boyd 1998]; methyl (2-pyridyl) sulfide + NADH + O2 -> (R)-methyl (2-pyridyl) sulfoxide + ? (product: more than 98% R-enantiomer) [Boyd 1998]; methyl (2-thienyl) sulfide + NADH + O2 -> (R)-methyl (2-thienyl) sulfoxide + ? (product: more than 98% R-enantiomer) [Boyd 1998]; activity with alkyl aryl sulfides [Boyd 1998]; propyl phenyl sulfide + NADH + O2 -> (R)-propyl phenyl sulfoxide + ? (product: more than 98% R-enantiomer) [Boyd 1998]; (+)-(S)-indan-1-ol + O2 + NADH -> (-)-(R)-indan-1-ol + indan-1-one + (+)-trans-(1S,3S)-1,3-dihydroxyindane + (-)-(3R)-3-hydroxyindan-1-one + NAD+ (biotransformation with intact cells) [Bowers 1999]; (-)-(R)-indan-1-ol + NADH + O2 -> trans-(1R,3R)-1,3-dihydroxyindane + (-)-(1R,4R,5S)-1,4,5-trihydroxy-4,5-dihydroindane + NAD+ (biotransformation with intact cell) [Bowers 1999]
Substrates and products in Pseudomonas putida: 2-acetoxyindane + O2 + NADH -> indan-2-ol + (-)-cis-(1S,2R)-1,2-dihydroxyindane + (-)-trans-(1R,2R)-1,2-dihydroxyindane + (-)-(2R)-2-hydroxyindan-1-one + NAD+ (biotransformation with intact cells) [Bowers 1999]; 2-bromoindane + O2 + NADH -> (-)-cis-(1S,2R)-2-bromoindan-1-ol + (+)-trans-(1S,3S)-1,3-dihydroxy-2-bromoindane + NAD+ (biotransformation with intact cells) [Bowers 1999]; 2-carbamoylindane + O2 + NADH -> (-)-cis-(1S,2R)-2-azoindan-1-ol + NAD+ (biotransformation with intact cells) [Bowers 1999]; 2-chloroindane + O2 + NADH -> (-)-cis-(1S,2R)-2-chloroindan-1-ol + (+)-trans-(1R,2R)-2-chloroindan-1-ol + NAD+ (biotransformation with intact cells) [Bowers 1999]; 2-chloroindane + O2 + NADH -> (-)-trans-(1S,3S)-1,3-dihydroxy-2-chloroindane + NAD+ (biotransformation with intact cells) [Bowers 1999]; 2-iodoindane + O2 + NADH -> (-)-cis-(1S,2R)-1,2-dihydroxyindane + (-)-(1R)-1-hydroxyindene + (+)-(1S,3S)-1,3-dihydroxy-2-iodoindane + NAD+ (biotransformation with intact cells) [Bowers 1999]; 2-methoxyindane + O2 + NADH -> (-)-cis-(1S,2R)-2-methoxyindan-1-ol + (-)-trans-(1R,2R)-2-methoxyindan-1-ol + NAD+ (biotransformation with intact cells) [Bowers 1999]; 2-methylindan + O2 + NADH -> (-)-trans-(1R,3R)-1,3-dihydroxy-2-methylindane + (-)-cis-(2S,3R)-3-hydroxy-2-methylindan-1-one + (-)-cis-(1R,2R)-1-hydroxy-2-methylindane + (-)-(2R)-2-methyindan-1-one + NAD+ (biotransformation with intact cells) [Bowers 1999]; indan-1-ol + O2 + NADH -> (-)-cis-(1S,2R)-1,2-dihydroxyindane + (-)-trans-(1R,2R)-1,2-dihydroxyindane + (-)-(2R)-2-hydroxyindan-1-one + NAD+ (biotransformation with intact cells) [Bowers 1999]; indan-2-ol + O2 + NADH -> (-)-cis-(1S,2R)-1,2-dihydroxyindane + (-)-trans-(1R,2R)-1,2-dihydroxyindane + NAD+ (biotransformation with intact cells) [Bowers 1999]; indan-2-one + O2 + NADH -> indan-2-ol + (-)-cis-(1S,2R)-1,2-dihydroxy-indane + (-)-trans-(1R,2R)-1,2-dihydroxy-indane + NAD+ (biotransformation with intact cells) [Bowers 1999]; indane + NADH + O2 -> (-)-(1R)-indanol + NAD+ (biotransformation with intact cells; product: + indan-1-one) [Bowers 1999]; 4-picoline + NADH + O2 -> 3-hydroxy-4-picoline + ? (E. coli expressed mutant enzyme TDO 2-B38, in which the wild-type stop codon is replaced with a codon encoding threonine, exhibits 5.6-times higher activity towards 4-picoline than the wild-type enzyme) [Sakamoto 2001]; toluene + NADH + O2 -> (1S,2R)-3-methylcyclohexa-3,5-diene-1,2-diol + NAD+ (E. coli expressed mutant enzyme TDO 2-B38, in which the wild-type stop codon is replaced with a codon encoding threonine, exhibits about 20% more activity towards toluene than the wild-type enzyme) [Sakamoto 2001]
Substrates and products in Pseudomonas putida: benzene + NADH + O2 -> benzene dihydrodiol + NAD+ [Bagneris 2005, Xu 2003, Morono 2004]; benzene + NADH + O2 -> benzene cis-dihydrodiol + NAD+ [Bagneris 2005]; ethylbenzene + NADH + H+ + O2 -> ethylbenzene cis-dihydrodiol + NAD+ [Bagneris 2005]; ethylbenzene + NADH + O2 -> ? [Bagneris 2005, Xu 2003]; xylene + NADH + O2 -> ? [Xu 2003]; 1-indanone + NADH + O2 -> (S)-2-hydroxy-1-indanone + NAD+ [Ni 2005]; ethylbenzene + NADH + H+ + O2 -> cis-2,3-dihydroxy-2,3-dihydroethylbenzene + NAD+ [Ni 2005]; 5-cyanoindole + NADH + O2 -> ? [Kim 2003]; 5-nitroindole + NADH + O2 -> ? [Kim 2003]; 6-chloroindole + NADH + O2 -> ? [Kim 2003]; 6-methoxyindole + NADH + O2 -> ? [Kim 2003]; 7-bromoindole + NADH + O2 -> ? [Kim 2003]; 7-chloroindole + NADH + O2 -> ? [Kim 2003]; indole + NADH + O2 -> ? [Kim 2003]; 6-bromoindene + NADH + O2 -> 6-bromoinden-1-ol + NAD+ [Boyd 2003a]; chromane + NADH + O2 -> chromane-4-ol + chromane-4-one + NAD+ [Boyd 2003a]; indene + NADH + H+ + O2 -> cis-1,2-dihydoxyindane + NAD+ [Boyd 2003a]; 2-chlorothiophene + NADH -> ? [Boyd 2003b]; 2-ethylthiophene + NADH -> ? [Boyd 2003b]; 2-methylthiophene + NADH -> ? [Boyd 2003b]; a high number of 2- or 3-substituted thiophenes were tested as substrates and were found to be metabolized [Boyd 2003b]; thiophene + NADH -> ? [Boyd 2003b]; 1-bromo-2-ethylbenzene + NADH + H+ + O2 -> (1S,2R)-4-bromo-3-ethylcyclohexa-3,5-diene-1,2-diol + NAD+ [Boyd 2006]; 1-bromo-3-ethylbenzene + NADH + H+ + O2 -> (1S,2R)-5-bromo-3-ethylcyclohexa-3,5-diene-1,2-diol + NAD+ [Boyd 2006]; 1-bromo-4-ethylbenzene + NADH + H+ + O2 -> (1R,2R)-3-bromo-6-ethylcyclohexa-3,5-diene-1,2-diol + NAD+ [Boyd 2006]; 1-bromo-4-propylbenzene + NADH + H+ + O2 -> (1R,2R)-3-bromo-6-propylcyclohexa-3,5-diene-1,2-diol + NAD+ [Boyd 2006]; 1-chloro-2-ethylbenzene + NADH + H+ + O2 -> (1S,2R)-4-chloro-3-ethylcyclohexa-3,5-diene-1,2-diol + NAD+ [Boyd 2006]; 1-chloro-3-ethylbenzene + NADH + H+ + O2 -> (1S,2R)-5-chloro-3-ethylcyclohexa-3,5-diene-1,2-diol + NAD+ [Boyd 2006]; 1-chloro-3-propylbenzene + NADH + H+ + O2 -> (1S,2R)-5-chloro-3-propylcyclohexa-3,5-diene-1,2-diol + NAD+ [Boyd 2006]; 1-chloro-4-ethylbenzene + NADH + H+ + O2 -> (1R,2R)-3-chloro-6-ethylcyclohexa-3,5-diene-1,2-diol + NAD+ [Boyd 2006]; 1-chloro-4-propylbenzene + NADH + H+ + O2 -> (1R,2R)-3-chloro-6-propylcyclohexa-3,5-diene-1,2-diol + NAD+ [Boyd 2006]; 1-ethyl-2-fluorobenzene + NADH + H+ + O2 -> (1S,2R)-3-ethyl-4-fluorocyclohexa-3,5-diene-1,2-diol + NAD+ [Boyd 2006]
Substrates and products in Pseudomonas putida: 1-ethyl-2-iodobenzene + NADH + H+ + O2 -> (1S,2R)-3-ethyl-4-iodocyclohexa-3,5-diene-1,2-diol + NAD+ [Boyd 2006]; 1-ethyl-3-fluorobenzene + NADH + H+ + O2 -> (1S,2R)-3-ethyl-5-fluorocyclohexa-3,5-diene-1,2-diol + NAD+ [Boyd 2006]; 1-ethyl-4-fluorobenzene + NADH + H+ + O2 -> (1R,2R)-3-ethyl-6-fluorocyclohexa-3,5-diene-1,2-diol + NAD+ [Boyd 2006]; 1-ethyl-4-iodobenzene + NADH + H+ + O2 -> (1R,2R)-3-ethyl-6-iodocyclohexa-3,5-diene-1,2-diol + NAD+ [Boyd 2006]; 1-fluoro-2-propylbenzene + NADH + H+ + O2 -> (1S,2R)-4-fluoro-3-propylcyclohexa-3,5-diene-1,2-diol + NAD+ [Boyd 2006]; 1-fluoro-4-propylbenzene + NADH + H+ + O2 -> (1R,2R)-3-fluoro-6-propylcyclohexa-3,5-diene-1,2-diol + NAD+ [Boyd 2006]; propylbenzene + NADH + H+ + O2 -> (1S,2R)-3-propylcyclohexa-3,5-diene-1,2-diol + NAD+ [Boyd 2006]; toluene + NADH + H+ + O2 -> (1S,2R)-3-methylcyclohexa-3,5-diene-1,2-diol + NAD+ [Boyd 2006, Boyd 2007a, Vila 2017]; bromobenzene + NADH + H+ + O2 -> (1S,2S)-3-bromocyclohexa-3,5-diene-1,2-diol + NAD+ [Boyd 2007a]; chlorobenzene + NADH + H+ + O2 -> (1S,2S)-3-chlorocyclohexa-3,5-diene-1,2-diol + NAD+ [Boyd 2007a]; iodobenzene + NADH + H+ + O2 -> (1S,2S)-3-iodocyclohexa-3,5-diene-1,2-diol + NAD+ [Boyd 2007a]; trifluoromethylbenzene + NADH + H+ + O2 -> (1S,2R)-3-(trifluoromethyl)cyclohexa-3,5-diene-1,2-diol + NAD+ [Boyd 2007a]; cumene + NADH + O2 -> ? [Morono 2004]; catechol and 3-methylcatechol are no substrates [Morono 2004]; trichloroethylene + NADH + O2 -> ? (trichloroethylene degradation is mediated by the former degradation of toluene, benzene or cumene) [Morono 2004]; indole + NADH + O2 -> indigo + NAD+ [Woo 2000]; indene + NADH + H+ + O2 -> cis-(1S, 2R)-indandiol + 1-indenol + 1-indanone + NAD+ [Zhang 2000]; enzyme active site structure, the orientation of the toluene substrate in the active site is consistent with the regiospecificity of oxygen incorporation seen in the product formed, overview [Friemann 2009]; 3-cresol + NADH + H+ + O2 -> ? (activity in strain UV4, 3-cresol is a better substrate than 2-cresol) [Boyd 2009]; the dioxygenase catalyzes the formation of cyclohexenone cis-diols, and o-quinol dimers from phenols via cis-dihydrodiol intermediate, substrate specificity and formed products, stereospecificity, overview [Boyd 2009]; toluene dioxygenase catalyzes the stereospecific synthesis of cis-dihydrodiol metabolites from 2-substituted naphthalene substrates, assignments of absolute configurations and conformations from circular dichroism and optical rotation measurements, overview [Kwit 2008]

References:
[Subramanian 1981] Subramanian, V.; Liu, T.N.; Yeh, W.K.; Narro, M.; Gibson, D.T. Purification and properties of NADH-ferredoxinTOL reductase. A component of toluene dioxygenase from Pseudomonas putida (1981), J. Biol. Chem., 256, 2723-2730.
[Subramanian 1979] Subramanian, V.; Liu, T.N.; Yeh, W.K.; Gibson, D.T. Toluene dioxygenase: purification of an iron-sulfur protein by affinity chromatography (1979), Biochem. Biophys. Res. Commun., 91, 1131-1139.
[Wackett 1988] Wackett, L.P.; Kwart, L.D.; Gibson, D.T. Benzylic monooxygenation catalyzed by toluene dioxygenase from Pseudomonas putida (1988), Biochemistry, 27, 1360-1367.
[Yeh 1977] Yeh, W.K.; Gibson, D.T.; Liu, T.N. Toluene dioxygenase: a multicomponent enzyme system (1977), Biochem. Biophys. Res. Commun., 78, 401-410.
[Zylstra 1989a] Zylstra, G.J.; Gibson, D.T. Toluene degradation by Pseudomonas putida F1. Nucleotide sequence of the todC1C2BADE genes and their expression in Escherichia coli (1989), J. Biol. Chem., 264, 14940-14946.
[Stephens 1989] Stephens, G.M.; Sidebotham, J.M.; Mann, N.H.; Dalton, H. Cloning and expression in Escherichia coli of the toluene dioxygenase gene from Pseudomonas putida (1989), FEMS Microbiol. Lett., 57, 295-300.
[Zylstra 1989b] Zylstra, G.J.; Wackett, L.P.; Gibson, D.T. Trichloroethylene degradation by Escherichia coli containing the cloned Pseudomonas putida F1 toluene dioxygenase genes (1989), Appl. Environ. Microbiol., 55, 3162-3166.
[Subramanian 1985] Subramanian, V.; Liu, T.N.; Yeh, W.K.; Serdar, C.M.; Wackett, L.P.; Gibson, D.T. Purification and properties of ferredoxinTOL. A component of toluene dioxygenase from Pseudomonas putida F1 (1985), J. Biol. Chem., 260, 2355-2363.
[Zylstra 1988] Zylstra, G.J.; McCombie, W.R.; Gibson, D.T.; Finette, B.A. Toluene degradation by Pseudomonas putida F1: genetic organization of the tod operon (1988), Appl. Environ. Microbiol., 54, 1498-1503.
[Wackett 1990] Wackett, L.P. Toluene dioxygenase from Pseudomonas putida F1 (1990), Methods Enzymol., 188, 39-45.
[Lange 1997] Lange, C.C.; Wackett, L.P. Oxidation of aliphatic olefins by toluene dioxygenase: enzyme rates and product identification (1997), J. Bacteriol., 179, 3858-3865.
[Jiang 1999] Jiang, H.; Parales, R.E.; Gibson, D.T. The alpha subunit of toluene dioxygenase from Pseudomonas putida F1 can accept electrons from reduced FerredoxinTOL but is catalytically inactive in the absence of the beta subunit (1999), Appl. Environ. Microbiol., 65, 315-318.
[Lynch 1996] Lynch, N.A.; Jiang, H.; Gibson, D.T. Rapid purification of the oxygenase component of toluene dioxygenase from a polyol-responsive monoclonal antibody (1996), Appl. Environ. Microbiol., 62, 2133-2137.
[Jiang 1996] Jiang, H.; Parales, R.E.; Lynch, N.A.; Gibson, D.T. Site-directed mutagenesis of conserved amino acids in the alpha subunit of toluene dioxygenase: potential mononuclear non-heme iron coordination sites (1996), J. Bacteriol., 178, 3133-3139.
[Leahy 1997] Leahy, J.G.; Olsen, R.H. Kinetics of toluene degradation by toluene-oxidizing bacteria as a function of oxygen concentration, and the effect of nitrate (1997), FEMS Microbiol. Ecol., 23, 23-30.
[Lee 1995] Lee, K.; Brand, J.M.; Gibson, D.T. Stereospecific sulfoxidation by toluene and naphthalene dioxygenases (1995), Biochem. Biophys. Res. Commun., 212, 9-15.
[Li 1992] Li, S.; Wackett, L.P. Trichloroethylene oxidation by toluene dioxygenase (1992), Biochem. Biophys. Res. Commun., 185, 443-451.
[Resnick 1994] Resnick, S.M.; Torok, D.S.; Lee, K.; Brand, J.M.; Gibson, D.T. Regiospecific and stereoselective hydroxylation of 1-indanone and 2-indanone by naphthalene dioxygenase and toluene dioxygenase (1994), Appl. Environ. Microbiol., 60, 3323-3328.
[Bui 2001] Bui, V.P.; Vidar Hansen, T.; Stenstrom, Y.; Hudlicky, T.; Ribbons, D.W. A study of substrate specificity of toluene dioxygenase in processing aromatic compounds containing benzylic and/or remote chiral centers (2001), New J. Chem., 25, 116-124.
[Boyd 1998] Boyd, D.R.; Sharma, N.D.; Haughey, S.A.; Kennedy, M.A.; McMurray, B.T.; Sheldrake, G.N.; Allen, C.C.R.; Dalton, H.; Sproule, K. Toluene and naphthalene dioxygenase-catalyzed sulfoxidation of alkyl aryl sulfides (1998), J. Chem. Soc. Perkin Trans., 1, 1929-1934.
[Bowers 1999] Bowers, N.I.; Boyd, D.R.; Sharma, N.D.; Goodrich, P.A.; Groocock, M.R.; Blacker, A.J.; Goode, P.; Dalton, H. Stereoselective benzylic hydroxylation of 2-substituted indanes using toluene dioxygenase as biocatalyst (1999), J. Chem. Soc. Perkin Trans., 1, 1453-1462.
[Sakamoto 2001] Sakamoto, T.; Joern, J.M.; Arisawa, A.; Arnold, F.H. Laboratory evolution of toluene dioxygenase to accept 4-picoline as a substrate (2001), Appl. Environ. Microbiol., 67, 3882-3887.
[Bagneris 2005] Bagneris, C.; Cammack, R.; Mason, J.R. Subtle difference between benzene and toluene dioxygenases of Pseudomonas putida (2005), Appl. Environ. Microbiol., 71, 1570-1580.
[Xu 2003] Xu, Z.; Mulchandani, A.; Chen, W. Detection of benzene, toluene, ethyl benzene, and xylenes (BTEX) using toluene dioxygenase-peroxidase coupling reactions (2003), Biotechnol. Prog., 19, 1812-1815.
[Ni 2005] Ni, Y.; Chen, R.R. Lipoprotein mutation accelerates substrate permeability-limited toluene dioxygenase-catalyzed reaction (2005), Biotechnol. Prog., 21, 799-805.
[Kim 2003] Kim, J.Y.; Lee, K.; Kim, Y.; Kim, C.K.; Lee, K. Production of dyestuffs from indole derivatives by naphthalene dioxygenase and toluene dioxygenase (2003), Lett. Appl. Microbiol., 36, 343-348.
[Boyd 2003a] Boyd, D.R.; Sharma, N.D.; Bowers, N.I.; Boyle, R.; Harrison, J.S.; Lee, K.; Bugg, T.D.; Gibson, D.T. Stereochemical and mechanistic aspects of dioxygenase-catalysed benzylic hydroxylation of indene and chromane substrates (2003), Org. Biomol. Chem., 1, 1298-1307.
[Boyd 2003b] Boyd, D.R.; Sharma, N.D.; Gunaratne, N.; Haughey, S.A.; Kennedy, M.A.; Malone, J.F.; Allen, C.C.; Dalton, H. Dioxygenase-catalysed oxidation of monosubstituted thiophenes: sulfoxidation versus dihydrodiol formation (2003), Org. Biomol. Chem., 1, 984-994.
[Lee 2005] Lee, K.; Friemann, R.; Parales, J.V.; Gibson, D.T.; Ramaswamy, S. Purification, crystallization and preliminary X-ray diffraction studies of the three components of the toluene 2,3-dioxygenase enzyme system (2005), Acta crystallogr. Sect. F, 61, 669-672.
[Boyd 2006] Boyd, D.R.; Sharma, N.D.; Bowers, N.I.; Dalton, H.; Garrett, M.D.; Harrison, J.S.; Sheldrake, G.N. Dioxygenase-catalysed oxidation of disubstituted benzene substrates: benzylic monohydroxylation versus aryl cis-dihydroxylation and the meta effect (2006), Org. Biomol. Chem., 4, 3343-3349.
[Boyd 2007a] Boyd, D.R.; Sharma, N.D.; Llamas, N.M.; Coen, G.P.; McGeehin, P.K.; Allen, C.C. Chemoenzymatic synthesis of trans-dihydrodiol derivatives of monosubstituted benzenes from the corresponding cis-dihydrodiol isomers (2007), Org. Biomol. Chem., 5, 514-522.
[Ramos-Gonzalez 2003] Ramos-Gonzalez, M.I.; Ben-Bassat, A.; Campos, M.J.; Ramos, J.L. Genetic engineering of a highly solvent-tolerant Pseudomonas putida strain for biotransformation of toluene to p-hydroxybenzoate (2003), Appl. Environ. Microbiol., 69, 5120-5127.
[Morono 2004] Morono, Y.; Unno, H.; Tanji, Y.; Hori, K. Addition of aromatic substrates restores trichloroethylene degradation activity in Pseudomonas putida F1 (2004), Appl. Environ. Microbiol., 70, 2830-2835.
[Shingleton 2001] Shingleton, J.T.; Applegate, B.A.; Baker, A.J.; Sayler, G.S.; Bienkowski, P.R. Quantification of toluene dioxygenase induction and kinetic modeling of TCE cometabolism by Pseudomonas putida TVA8 (2001), Biotechnol. Bioeng., 76, 341-350.
[Lovanh 2004] Lovanh, N.; Alvarez, P.J. Effect of ethanol, acetate, and phenol on toluene degradation activity and tod-lux expression in Pseudomonas putida TOD102: evaluation of the metabolic flux dilution model (2004), Biotechnol. Bioeng., 86, 801-808.
[Woo 2000] Woo, H.; Sanseverino, J.; Cox, C.D.; Robinson, K.G.; Sayler, G.S. The measurement of toluene dioxygenase activity in biofilm culture of Pseudomonas putida F1 (2000), J. Microbiol. Methods, 40, 181-191.
[Zhang 2000] Zhang, N.; Stewart, B.G.; Moore, J.C.; Greasham, R.L.; Robinson, D.K.; Buckland, B.C.; Lee, C. Directed evolution of toluene dioxygenase from Pseudomonas putida for improved selectivity toward cis-indandiol during indene bioconversion (2000), Metab. Eng., 2, 339-348.
[Boyd 2007b] Boyd, D.R.; Sharma, N.D.; Coen, G.P.; Gray, P.J.; Malone, J.F.; Gawronski, J. Enzyme-catalysed synthesis and absolute configuration assignments of cis-dihydrodiol metabolites from 1,4-disubstituted benzenes (2007), Chemistry, 13, 5804-5811.
[Ouyang 2007] Ouyang, S.P.; Liu, Q.; Sun, S.Y.; Chen, J.C.; Chen, G.Q. Genetic engineering of Pseudomonas putida KT2442 for biotransformation of aromatic compounds to chiral cis-diols (2007), J. Biotechnol., 132, 246-250.
[Friemann 2009] Friemann, R.; Lee, K.; Brown, E.N.; Gibson, D.T.; Eklund, H.; Ramaswamy, S. Structures of the multicomponent Rieske non-heme iron toluene 2,3-dioxygenase enzyme system (2009), Acta Crystallogr. Sect. D, 65, 24-33.
[Boyd 2009] Boyd, D.R.; Sharma, N.D.; Malone, J.F.; Allen, C.C. New families of enantiopure cyclohexenone cis-diol, o-quinol dimer and hydrate metabolites from dioxygenase-catalysed dihydroxylation of phenols (2009), Chem. Commun. (Camb. ), 2009, 3633-3635.
[Kwit 2008] Kwit, M.; Gawronski, J.; Boyd, D.R.; Sharma, N.D.; Kaik, M.; More O'Ferrall, R.A.; Kudavalli, J.S. Toluene dioxygenase-catalyzed synthesis of cis-dihydrodiol metabolites from 2-substituted naphthalene substrates: assignments of absolute configurations and conformations from circular dichroism and optical rotation measurements (2008), Chemistry, 14, 11500-11511.
[Hamada 2009] Hamada, T.; Maeda, Y.; Matsuda, H.; Sameshima, Y.; Honda, K.; Omasa, T.; Kato, J.; Ohtake, H. Effect of cell-surface hydrophobicity on bacterial conversion of water-immiscible chemicals in two-liquid-phase culture systems (2009), J. Biosci. Bioeng., 108, 116-120.
[Lacal 2008] Lacal, J.; Guazzaroni, M.E.; Busch, A.; Krell, T.; Ramos, J.L. Hierarchical binding of the TodT response regulator to its multiple recognition sites at the tod pathway operon promoter (2008), J. Mol. Biol., 376, 325-337.
[Busch 2010] Busch, A.; Lacal, J.; Silva-Jimenez, H.; Krell, T.; Ramos, J.L. Catabolite repression of the TodS/TodT two-component system and effector-dependent transphosphorylation of TodT as the basis for toluene dioxygenase catabolic pathway control (2010), J. Bacteriol., 192, 4246-4250.
[Boyd 2011] Boyd, D.R.; Sharma, N.D.; Stevenson, P.J.; Blain, M.; McRoberts, C.; Hamilton, J.T.; Argudo, J.M.; Mundi, H.; Kulakov, L.A.; Allen, C.C. Dioxygenase-catalysed cis-dihydroxylation of meta-substituted phenols to yield cyclohexenone cis-diol and derived enantiopure cis-triol metabolites (2011), Org. Biomol. Chem., 9, 1479-1490.
[Clingenpeel 2012] Clingenpeel, S.; Moan, J.; McGrath, D.; Hungate, B.; Watwood, M. Stable carbon isotope fractionation in chlorinated ethene degradation by bacteria expressing three toluene oxygenases (2012), Front. Microbiol., 3, 63.
[Lin 2012] Lin, T.Y.; Werther, T.; Jeoung, J.H.; Dobbek, H. Suppression of electron transfer to dioxygen by charge transfer and electron transfer complexes in the FAD-dependent reductase component of toluene dioxygenase (2012), J. Biol. Chem., 287, 38338-38346.
[Nitisakulkan 2013] Nitisakulkan, T.; Oku, S.; Kudo, D.; Nakashimada, Y.; Tajima, T.; Vangnai, A.; Kato, J. Degradation of chloroanilines by toluene dioxygenase from Pseudomonas putida T57 (2013), J. Biosci. Bioeng., 117, 292-297.
[Vila 2017] Vila, M.; Umpierrez, D.; Veiga, N.; Seoane, G.; Carrera, I.; Rodriguez Giordano, S. Site-directed mutagenesis studies on the toluene dioxygenase enzymatic system Role of phenylalanine 366, threonine 365 and isoleucine 324 in the chemo-, regio-, and stereoselectivity (2017), Adv. Synth. Catal., 359, 2149-2157 .
[Vila 2016a] Vila, M.A.; Pazos, M.; Iglesias, C.; Veiga, N.; Seoane, G.; Carrera, I. Toluene dioxygenase-catalysed oxidation of benzyl azide to benzonitrile mechanistic insights for an unprecedented enzymatic transformation (2016), ChemBioChem, 17, 291-295 .
[Nitisakulkan 2014] Nitisakulkan, T.; Oku, S.; Kudo, D.; Nakashimada, Y.; Tajima, T.; Vangnai, A.; Kato, J. Degradation of chloroanilines by toluene dioxygenase from Pseudomonas putida T57 (2014), J. Biosci. Bioeng., 117, 292-297 .
[Vila 2016b] Vila, M.; Umpierrez, D.; Seoane, G.; Rodriguez, S.; Carrera, I.; Veiga, N. Computational insights into the oxidation of mono- and 1,4 disubstituted arenes by the toluene dioxygenase enzymatic complex (2016), J. Mol. Catal. B, 133, 5410-5419 .
[Hoering 2016] Hoering, P.; Rothschild-Mancinelli, K.; Sharma, N.; Boyd, D.; Allen, C. Oxidative biotransformations of phenol substrates catalysed by toluene dioxygenase A molecular docking study (2016), J. Mol. Catal. B, 134, 396-406 .
[Boyd 2015] Boyd, D.R.; Sharma, N.D.; Malone, J.F.; McIntyre, P.B.; McRoberts, C.; Floyd, S.; Allen, C.C.; Gohil, A.; Coles, S.J.; Horton, P.N.; Stevenson, P.J. Toluene dioxygenase-catalyzed synthesis and reactions of cis-diol metabolites derived from 2- and 3-methoxyphenols (2015), J. Org. Chem., 80, 3429-3439 .
[Froese 2014] Froese, J.; Endoma-Arias, M.; Hudlicky, T. Processing of o-halobenzoates by toluene dioxygenase. The role of the alkoxy functionality in the regioselectivity of the enzymatic dihydroxylation reaction (2014), Org. Process Res. Dev., 18, 801-809 .
[Wissner 2021] Wissner, J.L.; Ludwig, J.; Escobedo-Hinojosa, W.; Hauer, B. An enhanced toluene dioxygenase platform for the production of cis-1,2-dihydrocatechol in Escherichia coli BW25113 lacking glycerol dehydrogenase activity (2021), J. Biotechnol., 325, 380-388 .